Gluconeogenesis in Natranaerobius thermophilus (strain ATCC BAA-1301 / DSM 18059 / JW/NM-WN-LF)

Class: Carbohydrate biosynthesis

Member: Triosephosphate isomerase, gene tpiA (Nther_2017), UniProt B2A6Z3, EC 5.3.1.1
  D-glyceraldehyde 3-phosphate = dihydroxyacetone phosphate [RHEA:18585]
  Location: Cytoplasm
  Evidence for the pathway: by sequence model
